Pathway figure: Brain-Derived Neurotrophic Factor in Immune-Related Diseases: A Narrative Review
Paper: The Role of Brain-Derived Neurotrophic Factor in Immune-Related Diseases: A Narrative Review. Marcin Sochal, et al. J Clin Med. 2022 Oct;11(20):6023. PMC9604720, F2

Caption: Mutual interactions between BDNF and serotonin. Antidepressants increase the level of serotonin, which accounts for higher 5-HT receptor activity. Activation of this receptor increases the cAMP level, which in turn induces the PKA/CREB signaling pathway and stimulates BDNF expression. Stress, on the other hand, hinders the production of this neurotrophin. 5-HT: serotonin; BDNF: brain-derived neurotrophic factor; CREB: cAMP response element-binding protein; mRNA: messenger RNA; PKA: protein kinase A; TrKb: tropomyosin related kinase.
